# Lesinurad
KEGG drug group DG01388

[Class]
- Musculo-skeletal system agent
- DG02042  Uricosurics
- Metabolizing enzyme substrate
- DG01642  CYP2C9 substrate
- Unclassified
- DG03334  Urate transporter inhibitor

[Members]
- D09921  Lesinurad (USAN/INN)
- D09922  Lesinurad sodium (USAN)

[Comment]
- ATC code: M04AB05
